Pathway figure: Enriched canonical pathway for RIG-I like receptor signaling at 48 hps with dsRNA
Paper: Dynamic Changes in Host Gene Expression following In Vitro Viral Mimic Stimulation in Crocodile Cells. Subir Sarker, et al. Front Immunol. 2017;8:1634. PMC5702629, F6

Caption: The enriched canonical pathway for RIG-I like receptor signaling at 48 hps with dsRNA. Pathway analysis using KEGG Mapper allowed us to identify the pathways that were differentially expressed between dsRNA-stimulated and non-stimulated LV-1 cells. Red and blue shading indicates increased and decreased expression, respectively, in dsRNA-stimulated LV-1 cells relative to the non-stimulated control cells. White and green shading indicates non-expression and non-differential expression, respectively. Solid and dashed lines represent direct and indirect interactions, respectively.
